ITGA6-ITGB4-CD151 complex
Homo sapiens, CORUM

The recruitment of Cd151 into hemidesmosomes is regulated by the integrin alpha6beta4.

Synonyms: integrin complex
Functions: protein binding; cell-matrix adhesion
Cell line: skin
Purification: coimmunoprecipitation
Reference: PMID 10811835

Subunits (3):
- ITGA6 (integrin subunit alpha 6): Integrin alpha-6
- ITGB4 (integrin subunit beta 4): Integrin beta-4
- CD151 (CD151 molecule (Raph blood group)): CD151 antigen
